EC 4.2.2.22: pectate trisaccharide-lyase (BRENDA)

Protein in Aspergillus nidulans: GR5 [Zhao 2007]; pelA (A4L7I1) (fragment, formerly Aspergillus nidulans) [Zhao 2008]
Substrates and products in Aspergillus nidulans: pectin -> ? (low-esterified pectin is the optimum substrate for the PelA, higher-esterified pectin is hardly cleaved) [Zhao 2007]; polygalacturonic acid -> 4,5-unsaturated polygalacturonic acid [Zhao 2007]; cellulose carboxymethyl sodium salt, D-xyloglucan, 1-3,1-4-beta-D-glucan, D-xylan, and D-arabinoxylan are no substrates [Zhao 2008]; pectin -> unsaturated (1,4-alpha-D-galacturonide)3 (the enzyme mainly degrades unesterified acidic pectin rather than esterified (90%) pectin) [Zhao 2008]; rhamnogalacturonan -> ? [Zhao 2008]
Metals and ions in Aspergillus nidulans: Ca2+ (stimulating) [Zhao 2007]; Fe2+ (stimulating) [Zhao 2007]; Fe3+ (stimulating) [Zhao 2007]; Mg2+ (stimulating) [Zhao 2007]; Mn2+ (stimulating) [Zhao 2007]
Inhibitors (-) in Aspergillus nidulans: Cu2+ (inhibitory) [Zhao 2007]; EDTA [Zhao 2007]; Zn2+ (inhibitory) [Zhao 2007]
Specific activity in Aspergillus nidulans: 6.37 µmol/min/mg (90% esterified pectin) [Zhao 2007]; 6.38 µmol/min/mg (60% esterified pectin) [Zhao 2007]; 57.3 µmol/min/mg (polygalacturonic acid) [Zhao 2007]; 63.7 µmol/min/mg (30% esterified pectin) [Zhao 2007]
Source tissue in Aspergillus nidulans: mycelium [Zhao 2007]
Molecular weight in Aspergillus nidulans: 40000 Da (SDS-PAGE, Sephadex G-100 chromatography) [Zhao 2007]
pH optimum in Aspergillus nidulans: 8.5 [Zhao 2007]
pH range in Aspergillus nidulans: 7-10 [Zhao 2007]
Temperature optimum in Aspergillus nidulans: 50 °C [Zhao 2007]
Temperature range in Aspergillus nidulans: 4-60 °C [Zhao 2007]
pH stability in Aspergillus nidulans: 3-10 (at 50°C) [Zhao 2007]
Thermal stability in Aspergillus nidulans: 45-55 °C [Zhao 2007]
Cloning in Aspergillus nidulans: overexpression in Escherichia coli [Zhao 2007]; expressed in Escherichia coli [Zhao 2008]
Purification in Aspergillus nidulans: the recombinant protein using Ni2+-nitrilotriacetateagarose column chromatography [Zhao 2007]
Application in Aspergillus nidulans: industry (food and textile industry) [Zhao 2007]
Names used in Aspergillus nidulans: exopectate lyase [Zhao 2007]; pectate lyase A [Zhao 2007, Zhao 2008]; pectate transeliminase [Zhao 2007]; alpha-1,4-endo-poly-GalA lyase [Zhao 2008]; PelA [Zhao 2008]

Protein in Thermotoga maritima: studied in [Kluskens 2003]; pelA (Q9WYR4) [Parisot 2002]
Natural substrates and products in Thermotoga maritima: pectin -> ? (the ability of Thermotoga maritima to grow on pectin as sole carbon source coincides with the secretion of a pectate lyase A) [Kluskens 2003]
Substrates and products in Thermotoga maritima: pectin -> unsaturated trigalacturonate (pectins with an increasing degree of methylation are degraded at a decreasing rate) [Kluskens 2003]; polygalacturonic acid -> unsaturated trigalacturonate (the enzyme attacks from the reducing end, since only unsaturated trigalacturonic acid is formed, followed by slight formation of unsaturated digalacturonate) [Kluskens 2003]; polygalacturonic acid -> (4-deoxy-alpha-L-threo-hex-4-enopyranosyluronic acid)-(1->4)-(alpha-D-galactopyranosyluronic acid)-(1->4)-alpha-D-galactopyranuronic acid (the enzyme catalyzes selectively a x01-4,5 elimination at the third galacturonic unit from the reducing end of polygalacturonic acid by producing (4-deoxy-alpha-L-threo-hex-4-enopyranosyluronic acid)-(1->4)-(alpha-D-galactopyranosyluronic acid)-(1->4)-alpha-D-galactopyranuronic acid with a 60% yield) [Parisot 2002]
Metals and ions in Thermotoga maritima: Ca2+ (dependent on) [Kluskens 2003]; NaCl (highest activity at 200 mM) [Kluskens 2003]; Ca2+ (required) [Parisot 2002]
Inhibitors (-) in Thermotoga maritima: EGTA (1 mM, complete inhibition) [Kluskens 2003]; EGTA [Parisot 2002]
KM in Thermotoga maritima: 0.06 mM for polygalacturonic acid [Kluskens 2003]
Localisation in Thermotoga maritima: extracellular [Kluskens 2003]
Post-translational modification in Thermotoga maritima: proteolytic modification (precursor undergoes N-terminal processing by cleavage at a putative site between alanine and serine residues) [Parisot 2002]
Subunits in Thermotoga maritima: tetramer (4 * 40000, SDS-PAGE) [Kluskens 2003]; x * 42000, SDS-PAGE [Parisot 2002]
Molecular weight in Thermotoga maritima: 40000 Da (4 * 40000, SDS-PAGE) [Kluskens 2003]; 152000 Da (gel filtration) [Kluskens 2003]
pH optimum in Thermotoga maritima: 9 [Kluskens 2003]; 9.5 [Parisot 2002]
pH range in Thermotoga maritima: 8.5-10 (pH 8.5: about 70% of maximal activity, pH 10.0: about 50% of maximal activity. Below pH 7 or above pH 11, no appreciable activity can be detected) [Parisot 2002]
Temperature optimum in Thermotoga maritima: 90 °C [Kluskens 2003]
Thermal stability in Thermotoga maritima: 95 °C (half-life: 110 min) [Kluskens 2003]; 100 °C (2 min, 50% loss of activity) [Kluskens 2003]; 103 °C (apparent melting temperature) [Kluskens 2003]; 100 °C (the enzyme loses 50% of its initial activity within 30 min) [Parisot 2002]
Stability in Thermotoga maritima: Ca2+ stabilizes [Kluskens 2003]
Cloning in Thermotoga maritima: overexpression in Escherichia coli [Kluskens 2003]; overexpressed in Escherichia coli [Parisot 2002]
Application in Thermotoga maritima: synthesis (the highly thermostable enzyme constitutes a useful catalyst for a simplified synthesis of (4-deoxy-alpha-L-threo-hex-4-enopyranosyluronic acid)-(1->4)-(alpha-D-galactopyranosyluronic acid)-(1->4)-alpha-D-galactopyranuronic acid which is extremely difficult to obtain via chemical synthesis) [Parisot 2002]
Names used in Thermotoga maritima: exopectate-lyase [Kluskens 2003]; pectate lyase A [Kluskens 2003]; PelA [Kluskens 2003]; Pel [Parisot 2002]; Tm0433 [Parisot 2002]

Protein in Clostridium cellulovorans: Q9AQF3 (ATCC 35296) [Tamaru 2001]
Natural substrates and products in Clostridium cellulovorans: polygalacturonic acid -> trigalacturonic acid + digalacturonic acid (pectate lyase A is a subunit of the extracellular multienzyme complex, called the cellulosome, which is involved in plant cell wall degradation) [Tamaru 2001]
Substrates and products in Clostridium cellulovorans: polygalacturonic acid -> trigalacturonic acid + digalacturonic acid [Tamaru 2001]
Metals and ions in Clostridium cellulovorans: CaCl2 (optimal activity at 0.05-0.5 mM) [Tamaru 2001]
Inhibitors (-) in Clostridium cellulovorans: CaCl2 (1 mM reduces activity to less than that without addition of CaCl2) [Tamaru 2001]; EDTA (1 mM) [Tamaru 2001]
Localisation in Clostridium cellulovorans: extracellular [Tamaru 2001]
Subunits in Clostridium cellulovorans: x * 42000, SDS-PAGE [Tamaru 2001]
Molecular weight in Clostridium cellulovorans: 42000 Da (x * 42000, SDS-PAGE) [Tamaru 2001]
pH optimum in Clostridium cellulovorans: 8 [Tamaru 2001]
pH range in Clostridium cellulovorans: 7-8 (pH 7.0: less than 30% of maximal activity, pH 8.0: optimum) [Tamaru 2001]
Temperature optimum in Clostridium cellulovorans: 50 °C [Tamaru 2001]
Temperature range in Clostridium cellulovorans: 40-60 °C (more than 50% of maximal activity at 40°C and at 60°C) [Tamaru 2001]
Purification in Clostridium cellulovorans: recombinant enzyme [Tamaru 2001]
Names used in Clostridium cellulovorans: pectate lyase A (is a subunit of the extracellular multienzyme complex, called the cellulosome) [Tamaru 2001]; PelA [Tamaru 2001]

Protein in Bacillus licheniformis: pelA (Q8GCB2) [Berensmeier 2004]
Substrates and products in Bacillus licheniformis: polygalacturonic acid -> unsaturated trigalacturonate (product: main product) [Berensmeier 2004]
Inhibitors (-) in Bacillus licheniformis: polygalacturonic acid (recombinant fusion protein containing a C-terminal His-tag is inhibited by excess substrate) [Berensmeier 2004]
Ki in Bacillus licheniformis: Ki-value for polygalacturonic acid is 1.08 g/l [Berensmeier 2004]
KM in Bacillus licheniformis: Km-value for polygalacturonic acid is 0.56 g/l, recombinant fusion protein containing a C-terminal His-tag [Berensmeier 2004]
Subunits in Bacillus licheniformis: x * 36000, SDS-PAGE [Berensmeier 2004]; x * 33451, calculated from sequence [Berensmeier 2004]
Molecular weight in Bacillus licheniformis: 33451 Da (x * 33451, calculated from sequence) [Berensmeier 2004]; 36000 Da (x * 36000, SDS-PAGE) [Berensmeier 2004]
Temperature optimum in Bacillus licheniformis: 65 °C (recombinant fusion protein containing a C-terminal His-tag) [Berensmeier 2004]
Cloning in Bacillus licheniformis: expression in Escherichia coli as a recombinant fusion protein containing a C-terminal His-tag [Berensmeier 2004]
Purification in Bacillus licheniformis: recombinant [Berensmeier 2004]

Protein in Fusarium graminearum: studied in [Yao 2014]
Substrates and products in Fusarium graminearum: PelA shows petate lyase activity in vitro [Yao 2014]
Metals and ions in Fusarium graminearum: Ca2+ (best at 0.5 mM CaCl2) [Yao 2014]
Function in Fusarium graminearum: malfunction (PelA knockout mutants do not show significant differences in virulence compared to the wild-type strains during infection of Triticum aestivum plants) [Yao 2014]
Variants in Fusarium graminearum: construction of PelA knockout mutants [Yao 2014]
pH optimum in Fusarium graminearum: 8.5 [Yao 2014]
Temperature optimum in Fusarium graminearum: 50 °C [Yao 2014]
Cloning in Fusarium graminearum: expression in Escherichia coli [Yao 2014]
Names used in Fusarium graminearum: PelA [Yao 2014]

Protein in Yersinia enterocolitica: subspecies Yersinia enterocolitica 8081 [Abbott 2007]
Substrates and products in Yersinia enterocolitica: pectin -> unsaturated (1,4-alpha-D-galacturonide)3 [Abbott 2007]; polygalacturonic acid -> unsaturated (1,4-alpha-D-galacturonide)3 + unsaturated (1,4-alpha-D-galacturonide)2 [Abbott 2007]
Metals and ions in Yersinia enterocolitica: utilizes a metal atom other than calcium for catalysis [Abbott 2007]
Inhibitors (-) in Yersinia enterocolitica: EDTA (PL2A activity is ablated upon the addition of EDTA) [Abbott 2007]
Crystal structure in Yersinia enterocolitica: hanging drop vapour diffusion method, in 30% polyethylene glycol 1500 and 0.1 M sodium citrate, pH 5.0 [Abbott 2007]
Names used in Yersinia enterocolitica: pectate lyase 2A [Abbott 2007]; PL2A [Abbott 2007]

Protein in Thermotoga maritima MSB8 / DSM 3109 / ATCC 43589: studied in [Kluskens 2003]
Natural substrates and products in Thermotoga maritima MSB8 / DSM 3109 / ATCC 43589: pectin -> ? (the ability of Thermotoga maritima to grow on pectin as sole carbon source coincides with the secretion of a pectate lyase A) [Kluskens 2003]
Substrates and products in Thermotoga maritima MSB8 / DSM 3109 / ATCC 43589: pectin -> unsaturated trigalacturonate (pectins with an increasing degree of methylation are degraded at a decreasing rate) [Kluskens 2003]; polygalacturonic acid -> unsaturated trigalacturonate (the enzyme attacks from the reducing end, since only unsaturated trigalacturonic acid is formed, followed by slight formation of unsaturated digalacturonate) [Kluskens 2003]

Protein in Aspergillus nidulans GR5: GR5 [Zhao 2007]
Substrates and products in Aspergillus nidulans GR5: pectin -> ? (low-esterified pectin is the optimum substrate for the PelA, higher-esterified pectin is hardly cleaved) [Zhao 2007]; polygalacturonic acid -> 4,5-unsaturated polygalacturonic acid [Zhao 2007]

Protein in Bacillus licheniformis 14A: pelA (Q8GCB2) [Berensmeier 2004]
Substrates and products in Bacillus licheniformis 14A: polygalacturonic acid -> unsaturated trigalacturonate (product: main product) [Berensmeier 2004]

Protein in Thermotoga maritima DSM 3109: pelA (Q9WYR4) [Parisot 2002]
Substrates and products in Thermotoga maritima DSM 3109: polygalacturonic acid -> (4-deoxy-alpha-L-threo-hex-4-enopyranosyluronic acid)-(1->4)-(alpha-D-galactopyranosyluronic acid)-(1->4)-alpha-D-galactopyranuronic acid (the enzyme catalyzes selectively a x01-4,5 elimination at the third galacturonic unit from the reducing end of polygalacturonic acid by producing (4-deoxy-alpha-L-threo-hex-4-enopyranosyluronic acid)-(1->4)-(alpha-D-galactopyranosyluronic acid)-(1->4)-alpha-D-galactopyranuronic acid with a 60% yield) [Parisot 2002]

References:
[Kluskens 2003] Kluskens, L.D.; van Alebeek, G.J.; Voragen, A.G.; de Vos, W.M.; van der Oost, J. Molecular and biochemical characterization of the thermoactive family 1 pectate lyase from the hyperthermophilic bacterium Thermotoga maritima (2003), Biochem. J., 370, 651-659.
[Tamaru 2001] Tamaru, Y.; Doi, R.H. Pectate lyase A, an enzymatic subunit of the Clostridium cellulovorans cellulosome (2001), Proc. Natl. Acad. Sci. USA, 27, 4125-4129.
[Berensmeier 2004] Berensmeier, S.; Singh, S.A.; Meens, J.; Buchholz, K. Cloning of the pelA gene from Bacillus licheniformis 14A and biochemical characterization of recombinant, thermostable, high-alkaline pectate lyase (2004), Appl. Microbiol. Biotechnol., 64, 560-567.
[Abbott 2007] Abbott, D.W.; Boraston, A.B. A family 2 pectate lyase displays a rare fold and transition metal-assisted beta-elimination (2007), J. Biol. Chem., 282, 35328-35336.
[Zhao 2007] Zhao, Q.; Yuan, S.; Zhang, Y.; Zhu, H.; Dai, C.; Yang, F.; Han, F. Expression, purification and characterization of pectate lyase A from Aspergillus nidulans in Escherichia coli (2007), World J. Microbiol. Biotechnol., 23, 1057-1064.
[Zhao 2008] Zhao, Q.; Yuan, S.; Wang, X.; Zhang, Y.; Zhu, H.; Lu, C. Restoration of mature etiolated cucumber hypocotyl cell wall susceptibility to expansin by pretreatment with fungal pectinases and EGTA in vitro (2008), Plant Physiol., 147, 1874-1885.
[Yao 2014] Yao, S.; Jia, L.; Zhang, X.; Zhang, D.; Xu, L. Biological function analysis of a pectate lyase PelA in Fusarium graminearum (2014), Plant Physiol. J., 50, 243-252.
[Parisot 2002] Parisot, J.; Ghochikyan, A.; Langlois, V.; Sakanyan, V.; Rabiller, C. Exopolygalacturonate lyase from Thermotoga maritima Cloning, characterization and organic synthesis application (2002), Carbohydr. Res., 337, 1427-1433 .